sporopollenin precursors biosynthesis

Organism: Arabidopsis thaliana
Source: AraCyc 15.0

Steps:
1. lauroyl-CoA + H2O => H+ + laurate + coenzyme A (EC 3.1.2.2; RXN-9627)
   enzyme: acyl-CoA thioesterase, encoded by AT1G01710.1; evidence: experimental, PMID 14660652
   enzyme: lauroyl-CoA thioesterase, encoded by AT1G01710.1; evidence: experimental, PMID 14660652
   enzyme: AT4G00520.2, encoded by AT4G00520.2; evidence: computational
2. laurate + NADPH + oxygen + H+ => 7-hydroxylaurate + NADP+ + H2O (EC 1.14.13.206; RXN-12186)
   enzyme: laurate in-chain hydroxylase, encoded by CYP703A2 (AT1G01280.1); evidence: experimental, PMID 17496121. Note: Heterologous expression in yeast cells demonstrated that CYP703A2 preferentially catalyzed the conversion of laurate to in-chain hydroxylaurates. Carbon atom 7 was the major site of hydroxylation. The in vitro enzyme activity towards palmitate was poor compared to laurate. Stearate, unsaturated long-chain fatty acids and phenylpropanoids were not metabolized by CYP703A2 [PMID 17496121].  CYP703A2 is specifically expressed in developing anthers. Mutant plants showed impaired pollen wall with absence of exine.
3. coenzyme A + 7-hydroxylaurate + ATP => 7-hydroxylauroyl-CoA + diphosphate + AMP (EC 6.2.1.3; RXN-12184)
   enzyme: fatty acyl-CoA synthetase, encoded by ACOS5 (AT1G62940.1); evidence: experimental, PMID 19218397. Note: ACOS5 (At1g62940) encodes a fatty acyl-CoA synthetase. Mutant plants are severely compromised in pollen wall formation. In vitro substrate competition assay indicated that ACOS5 is a medium- to long-chain fatty acyl-CoA synthetase with a preference for substituted fatty acids carrying a hydroxyl group at position C8 to C16.   Among the saturated fatty acids, ACOS5 showed clear preference for those of medium-chain length (C10 to C14), which competed nearly as well as oleic acid, whereas fatty acids of longer or shorter chain length competed less efficiently.   Among the hydroxy-octanoic acids, 8-hydroxy octanoic acid (8OH-C8) competed better than oleic acid whereas 2OH-C8 and 3OH-C8 were inactive.   Among the long-chain hydroxy fatty acids tested, 12OH-C18 and 16OH-C16 were the most efficient competitors, the latter exceeding the apparent effectiveness of oleic acid, whereas medium-chain hydroxy fatty acids (10OH-C10 and 12OH-C12) were again less active.
4. 7-hydroxylauroyl-CoA + 3 malonyl-CoA + 2 H+ => 2-(8-hydroxy-2-oxotridecyl)-6-oxopyran-4-olate + 3 CO2 + 4 coenzyme A (RXN-16407)
   no enzyme is linked to this step in the database
5. 2-(8-hydroxy-2-oxotridecyl)-6-oxopyran-4-olate + NADPH + H+ => 2-(2,8-dihydroxytridecyl)-6-oxopyran-4-olate + NADP+ (EC 1.1.1; RXN-16406)
   no enzyme is linked to this step in the database
6. 7-hydroxylauroyl-CoA + 2 NADPH + 2 H+ => dodecane-1,7-diol + coenzyme A + 2 NADP+ (EC 1.2.1.84; RXN-16408)
   no enzyme is linked to this step in the database
   follows step 3
7. stearoyl-CoA + H2O => H+ + stearate + coenzyme A (EC 3.1.2.2; RXN-9624)
   enzyme: acyl-CoA thioesterase, encoded by AT1G01710.1; evidence: experimental, PMID 14660652
   enzyme: AT4G00520.2, encoded by AT4G00520.2; evidence: computational
   enzyme: stearoyl-CoA thioesterase, encoded by AT1G01710.1; evidence: experimental, PMID 14660652
8. stearate + oxygen + NADPH + H+ => 18-hydroxystearate + NADP+ + H2O (EC 1.14.13.205; RXN-16399)
   enzyme: stearate ω-hydroxylase, encoded by CYP704B1 (AT1G69500.1); evidence: experimental, PMID 19700560
9. 18-hydroxystearate + coenzyme A + ATP => 18-hydroxystearoyl-CoA + diphosphate + AMP (EC 6.2.1.3; RXN-16401)
   no enzyme is linked to this step in the database
10. 18-hydroxystearoyl-CoA + 2 NADPH + 2 H+ => 1,18-octadecane-diol + coenzyme A + 2 NADP+ (EC 1.2.1.84; RXN-16405)
   no enzyme is linked to this step in the database
11. oleoyl-CoA + H2O => H+ + oleate + coenzyme A (EC 3.1.2.2; RXN-9666)
   enzyme: oleoyl-CoA thioesterase, encoded by AT1G01710.1; evidence: experimental, PMID 14660652
   enzyme: acyl-CoA thioesterase, encoded by AT1G01710.1; evidence: experimental, PMID 14660652
12. oleate + oxygen + NADPH + H+ => 18-hydroxyoleate + NADP+ + H2O (EC 1.14.13.205; RXN-16400)
   enzyme: oleate ω-hydroxylase, encoded by CYP704B1 (AT1G69500.1); evidence: experimental, PMID 19700560
13. 18-hydroxyoleate + coenzyme A + ATP => 18-hydroxyoleoyl-CoA + diphosphate + AMP (EC 6.2.1.3; RXN-16402)
   no enzyme is linked to this step in the database
14. 18-hydroxyoleoyl-CoA + 2 NADPH + 2 H+ => (9Z)-octadec-9-ene-1,18-diol + coenzyme A + 2 NADP+ (EC 1.2.1.84; RXN-16404)
   no enzyme is linked to this step in the database
15. palmitoyl-CoA + H2O => H+ + palmitate + coenzyme A (EC 3.1.2.2; PALMITOYL-COA-HYDROLASE-RXN)
   enzyme: AT2G30720.1, encoded by AT2G30720.1; evidence: computational
   enzyme: palmitoyl-CoA hydrolase, encoded by AT4G10030.1, AT3G52570.1; evidence: computational
   enzyme: acyl-CoA thioesterase, encoded by AT1G01710.1; evidence: experimental, PMID 14660652
   enzyme: palmitoyl-CoA thioesterase, encoded by AT1G01710.1; evidence: experimental, PMID 14660652
   enzyme: AT4G00520.2, encoded by AT4G00520.2; evidence: computational
   enzyme: AT5G48370.1, encoded by AT5G48370.1; evidence: computational
16. palmitate + oxygen + NADPH + H+ => 16-hydroxypalmitate + NADP+ + H2O (EC 1.14.13.205; RXN-16398)
   enzyme: palmitate ω-hydroxylase, encoded by CYP704B1 (AT1G69500.1); evidence: experimental, PMID 19700560
17. 16-hydroxypalmitate + coenzyme A + ATP => 16-hydroxypalmitoyl-CoA + diphosphate + AMP (EC 6.2.1.3; RXN-16389)
   no enzyme is linked to this step in the database
18. 16-hydroxypalmitoyl-CoA + 2 NADPH + 2 H+ => 1,16-hexadecane-diol + coenzyme A + 2 NADP+ (EC 1.2.1.84; RXN-16403)
   no enzyme is linked to this step in the database

Genes (40): AT1G01710, AT4G00520, CYP703A2, ACOS5, CYP704B1, AT2G30720, AT4G10030, AT3G52570, AT5G48370, AAE1, AAE11, AAE7, AT3G06460, AT2G47245, AAE13, LACS7, LACS4, AT4G11030, LACS1, LACS8, LACS3, LACS2, LACS9, LACS6, AT3G61200, AT3G16175, AT1G52191, AT1G04290, AT2G29590, FAR1, CER4, FAR7, FAR5, FAR4, AT1G25460, TKPR2, DRL1, AT4G00040, LAP5, LAP6

Identifier: PWY-6733
Synonyms: sporopollenin monomer biosynthesis
Pathway class: Metabolic Clusters; Plant Cell Structures
Evidence: experimental
References: PMID 21193572

Summary:
Sporopollenin is a complex polymer that constitutes the outer (exine) layer of spores and pollen wall. The sporopollenin polymer confers on the exine physical strength, chemical inertness and elasticity. The chemical composition of sporopollenin remains poorly characterized due to its extreme resistance to chemical and biological degradations. However limited data indicates the presence of aliphatic polyhydroxy compounds and phenolic hydroxyl groups [PMID 14713155]. Several genes and their encoded enzymes involved in sporopollenin biosynthesis have been identified in the recent years [PMID 21193572, 19700560, 21193570, 17496121, 19218397]. The genetic and biochemical data further suggest that sporopollenin components include hydroxylated fatty acids and their derived tetraketide α-pyrones. The sporopollenin components are presumably coupled with ester and ether linkages. Nonetheless, the exact chemical nature of the sporopollenin polymer and its components still remains to be elucidated. For example, although in vitro enzyme characterization supports the presence of tetraketide α-pyrones but their occurrence in Arabidopsis has not been reported. 

CYP704B1, CYP703A2, ACOS5, PKSA, PKSB, TKPR1 and TKPR2 are tightly co-expressed.
